2,3-bisphosphoglycerate-dependent phosphoglycerate mutase (gene GPMA, UniProt A1A8Z8, HMDBP13319); also called BPG-dependent PGAM, PGAM, Phosphoglyceromutase, dPGM

Organism: Escherichia coli APEC O1
EC: 5.4.2.11
Specific function: Catalyzes the interconversion of 2-phosphoglycerate and 3-phosphoglycerate.
Domains: PGAM (PF00300)

Pathways
Biosynthesis of amino acids (map01230); Biosynthesis of secondary metabolites (map01110); Carbon metabolism (map01200); Glycine, serine and threonine metabolism (map00260); glycolysis; Glycolysis / Gluconeogenesis (map00010); Methane metabolism (map00680); Microbial metabolism in diverse environments (map01120)

Gene Ontology
Biological process: glycolysis; gluconeogenesis
Molecular function: 2,3-bisphosphoglycerate-dependent phosphoglycerate mutase activity

References
PMID 17293413